ASS1P11 (Homo sapiens): relations recorded in Comparative Toxicogenomics Database

ASS1P11 is affected by N-methyl-4-phenylpyridinium [PMID 24810058]; butan-1-ol [PMID 29432896]; sulforaphane [PMID 26833863]; tunicamycin [PMID 29453283].